Pathway: fatty acid biosynthesis
Organism: Escherichia coli O8 (strain IAI1)

Class: Lipid metabolism

Member: Acyl carrier protein, gene acpP (ECIAI1_1129), UniProt B7LX28
  Location: Cytoplasm
  Function: Carrier of the growing fatty acid chain in fatty acid biosynthesis.
  Evidence for the pathway: by sequence model
Member: 3-hydroxydecanoyl-[acyl-carrier-protein] dehydratase, gene fabA (ECIAI1_0995), UniProt B7M883, EC 4.2.1.59, 5.3.3.14
  a (3R)-hydroxyacyl-[ACP] = a (2E)-enoyl-[ACP] + H2O [RHEA:13097]
  (3R)-hydroxydecanoyl-[ACP] = (2E)-decenoyl-[ACP] + H2O [RHEA:41860]
  (2E)-decenoyl-[ACP] = (3Z)-decenoyl-[ACP] [RHEA:23568]
  Location: Cytoplasm
  Function: Necessary for the introduction of cis unsaturation into fatty acids. Catalyzes the dehydration of (3R)-3-hydroxydecanoyl-ACP to E-(2)-decenoyl-ACP and then its isomerization to Z-(3)-decenoyl-ACP. Can catalyze the dehydratase reaction for beta-hydroxyacyl-ACPs with saturated chain lengths up to 16:0, being most active on intermediate chain length.
  Evidence for the pathway: by sequence model
